Reaction catalysed:
- reduced 2[4Fe-4S]-[ferredoxin] + progesterone + O2 + 2 H(+) = 15beta-hydroxyprogesterone + oxidized 2[4Fe-4S]-[ferredoxin] + H2O
Rhea reactions: reduced 2[4Fe-4S]-[ferredoxin] + progesterone + O2 + 2 H(+) = 15beta-hydroxyprogesterone + oxidized 2[4Fe-4S]-[ferredoxin] + H2O (RHEA:27337)
Cofactors recorded on its proteins: heme (1)

Swiss-Prot proteins (1 in 1 organisms):
- Priestia megaterium (Bacillus megaterium): cyp106A2 (Q06069)

This is EC 1.14.15.8, steroid 15beta-monooxygenase.
Other names: CYP106A2; steroid 15beta-hydroxylase
Class: Oxidoreductases (EC 1.-.-.-) > Acting on paired donors, with incorporation or reduction of molecular oxygen. The oxygen incorporated need not be derived from O2 (EC 1.14.-.-) > With reduced iron-sulfur protein as one donor, and incorporation of one atom of oxygen (EC 1.14.15.-)
Comments:
- The enzyme from Bacillus megaterium hydroxylates a variety of 3-oxo-Delta4-steroids in position 15beta.
- Ring A-reduced, aromatic, and 3beta-hydroxy-Delta4-steroids do not serve as substrates.
